L-sorbosone 1-dehydrogenase
KEGG ortholog K29070
Symbol: sndh
EC: 1.2.99.-
